Text mining of the figure suggests these Homo sapiens genes: PLG, ANXA2, G6PD, NOX4

Caption: Molecular mechanisms underlying benefits of Rh2-DOX co-treatment in cancer. Major pathway for DOX anti-tumor effect is presented by DOX inhibition of topoisomerase IIa (TOP IIa) shown in the center. Internalization of lipid rafts with Rh2 increases membrane permeability for DOX, which enters the cell through ABC-type transporters. Rh2 inhibits P-glycoprotein (gp-P) which lowers DOX intracellular concentration and is responsible for development of drug resistance. DOX side effects may originate from ROS-production which is NADPH-dependent, and Rh2 inhibits NADPH-dependent DOX redox cycling and possibly glucose-6-phosphate dehydrogenase (G6PD), by analogy with structurally similar enzyme inhibitors. Antimetastatic and anti-apoptotic pathways (left) are inhibited due to Rh2 interaction with annexin A2 (AnxA2). Abbreviations: SOD—superoxide dismutase; NOX—NADPH oxidase; p22—coactivator of NOX; p50—subunit of NF-κB transcription factor, tPA—tissue plasminogen activator, MMP—matrix metalloproteinase, CSC—cancer stem cells, EMT—epithelial–mesenchymal transformation.
Paper: Probable Mechanisms of Doxorubicin Antitumor Activity Enhancement by Ginsenoside Rh2. Alexander Popov, et al. Molecules. 2022 Feb;27(3):628. PMC8838402, F10
Pathway figure: Probable Mechanisms of Doxorubicin Antitumor Activity Enhancement by Ginsenoside Rh2
